Curated chemical-gene interactions, Comparative Toxicogenomics Database (part 1 of 5)
Organism: Homo sapiens

The compound results in increased expression of mRNA:
- AADAT, AASS, ABCA5, ABCC1, ABHD2, ABHD3, ACACA, ACAD8, ACADL, ACOT9, ACSL3, ACSM1, ACTR3, ADAM28, ADAM9, ADPRM, ADRB2, AFF3, AFF4, AGR2, AK4, AK9, AKAP12, AKR1D1, ALG2, ALPK2, AMACR, ANG, ANKH, ANKRD13C, ANKRD37, AP1S2, APIP, APPBP2, ARAP2, ARF4, ARFIP2, ARG1, ARL4C, ARMC12, ARMCX3, ARSG, ASAH1, ASCC3, ASRGL1, ATAD2, ATG101, ATMIN, ATOSA, ATP10A, ATP11B, ATP1A1, ATP6V0A2, ATP8B2, AZGP1, AZGP1P1, B3GNT2, B4GALT1, BAIAP2, BBS4, BBX, BCAP29, BEND4, BICD2, BMPR1A, BTG1, C19orf48P, C1orf116, C1orf122, C1orf21, C2orf76, C8orf44-SGK3, C9orf152, CADPS2, CALU, CAP2, CAPN2, CAPZB, CARMIL1, CASD1, CBLL1, CCDC141, CCDC15, CCDC160, CCSAP, CDC14B, CDC42EP3, CDC42SE1, CDK2AP2, CDK6, CDR2, CDYL2, CEBPD, CENPN, CHD7, CHKA, CHST2, CHSY1, CITED1, CLDN8, CLGN, CMC2, CNKSR2, COG5, COL12A1, COL4A6, CORO2A, CPEB3, CREB3L2, CREB3L4, CRELD2, CRISP3, CRISPLD2, CROT, CRYM, CSGALNACT1, CSK, CSRP2, CTBP1, CTBP1-AS, CTNNA2, CXCR4, CYP11A1, CYP1A1, CYP1B1, CYP2U1, CYP4F8, CYTH1, DBI, DCAF6, DCAF8, DEFB132, DEGS1, DEPDC1, DHCR24, DIPK2A, DLG2, DLX1, DLX2, DNAH5, DNAJB11, DNAJB5, DNAJB9, DNAJC10, DNAJC3, DNASE2B, DNER, DNM1L, DOCK4, DOCK8 (PMID 29581250)
- DORIP1, DPP4, DSC1, DUBR, DUSP4, DYNLL2, EAF2, ECI2, EDEM1, EDEM3, EFCAB12, EGFR, EHBP1, EHF, EIF2AK3, ELF2, ELK4, ELL2, ELOVL2, ELOVL2-AS1, ELOVL5, ELOVL7, EML1, ENDOD1, ENTREP1, EPB41L4B, EPN2, ERGIC2, ERLEC1, ERN1, ERO1A, ERO1B, ERP44, ERRFI1, EZR, F5, FADS1, RAMAC, OTULINL, OTULIN, FAM107A, FAM110B, FAM111B, FAM13A-AS1, FAM13C, FAM174B, DIPK1A, FAR2P2, FASN, FDFT1, FGD4, FICD, FKBP11, FKBP14, FKBP1B, FMO5, FNBP1L, FOSL2, FOXG1, FOXO3, FRK, FRMD4A, FRY, FRYL, FSBP, FZD1, FZD5, G3BP2, GADD45G, GCFC2, GCNT1, GEMIN8, GFPT1, GLIS3, GLMP, GLRX, GLRX2, GLUD1, GLUD2, GLUL, GMPPA, GMPPB, GNAL, GNAQ, GNB4, GNMT, GOLGA2, GOLGA2P10, GOLGA4, GOLGB1, GPC6, GPM6B, GPR158, GPR37, GRHL2, GRIN3A, GSR, GUCY1A1, HCFC2, HEBP2, HERC3, HERC5, HERC6, HES1, HEY1, HGD, HIPK2, HK2, HM13, HMGCR, HMGCS1, HMGXB3, HOMER2, HS3ST1, HSD17B11, HSP90B1, HSPA13, HSPA2, HSPA5, HYOU1, IDI1, IFT57, IGFBP1, IGHV3OR16-13, IL10RB-DT, IL1R1, IL20RA, IL6R, INPP4B, INSIG1, INTS10, IQCB1, IQGAP2, IRS2, ITGA9, ITGAV, IVNS1ABP, JMJD1C-AS1, JMJD6, KCNK1, KCNMA1, KCNN2, KCNRG, KCTD3, KCTD9, KDELR2, KDELR3, KDM4B, KIF13B, KIF22 (PMID 29581250)
- KIF5C, KL, KLF15, KLF4, KLF5, KLHL29, KLK15, KLK4, KRT18, KRT19, KRT73, KRT8, L3MBTL3, LAMA1, LAMA3, LARP1B, LCK, LDLR, LDLRAD3, LGR4, LIFR, LIN7B, LINC00161, LINC00844, LINC00867, LINC00930, LINC-PINT, LMAN1, LONRF1, LOX, LPAR3, LPXN, LRCH1, LRIG1, LRP4, LRRC59, LRRC8A, LRRFIP2, MAF, MAK, MALT1, MAML3, MANF, MAP2, MAP2K4, MAP3K6, MAP7, MAP7D1, MAP9, MARCKS, MBOAT2, MCCC2, MCFD2, MEAF6, MED30, MEIS1, MERTK, MFSD2A, MICAL1, MICAL2, MICOS10, MIR1915HG, MIR22HG, MLEC, MLPH, MON1B, MPC2, MPHOSPH9, MPZL1, MRPS18A, MSMO1, MTFP1, MTMR11, MTMR9, MTUS2, PWWP3B, MYBPC1, MYDGF, MYL12A, MYO1B, MYO1E, MYOF, NANS, NAT1, NBL1, NCAPD3, NDFIP2, NDRG1, NEBL, NEDD4L, NEO1, NFIB, NFKBIA, NKX3-2, NNMT, NNT, NPPC, NR4A1, NRXN3, NSMAF, NT5DC3, NTAQ1, NUP58, NXF2, NXPE3, ODC1, OFD1, ORC5, ORM1, OTUD7B, PACS1, PACSIN2, PAK1IP1, PALLD, PART1, PARVA, PCDH1, PCOTH, PCTP, PDE9A, PDIA3, PDIA4, PDIA5, PDIA6, PDLIM5, PDS5B, PDZRN3, PEA15, PER1, PEX10, PFKFB2, PGC, PGM2, PGM3, PHF6, PHF8, PHLDB2, PIAS1, PICALM, PIK3AP1, PLA2G5, PLK2, PLOD2, PLPP3, PLPP5, PLPP6, PNKD, PNLIP, PNLIPRP3, PNPLA8 (PMID 29581250)
- POLR3E, PPFIA3, PPFIBP1, PPFIBP2, PPIL6, PPM1D, PPM1K, PPP2CB, PPP3CC, PRAG1, PREB, PRKAB2, PRKCA, PRKCH, PRR5, PRRC1, PSD3, PSME4, PTGER4, PTPN21, PTPRJ, PTPRM, PTPRN2, PYGO1, QSER1, RAB20, RAB27A, RAB3B, RAB4A, RAB5A, RAD54B, RALBP1, RARB, RASA3, RASSF3, RCSD1, REPS2, REXO5, RGMB, RGS2, RHOBTB3, RHOU, RIT1, RMC1, RMST, RNASE4, RNF103, RNF148, ROR1, RPS16P5, RPS26P57, RPS6KA3, RRBP1, RRS1-DT, RUNX1, SAP30, SASH1, SAT1, SC5D, SCAP, SDF2L1, SEC11C, SEC23B, SEC24A, SEC24B, SEC24C, SEC24D, SEC61A1, SEC61B, SEL1L, SELENOK, SELENOS, SEMA3C, SEMA6D, SGK1, SGK3, SHROOM3, SLAIN2, SLC10A7, SLC15A2, SLC16A6, SLC19A2, SLC25A20, SLC25A33, SLC25A37, SLC26A2, SLC26A3, SLC2A1, SLC2A12, SLC2A14, SLC2A3, SLC30A7, SLC33A1, SLC35F2, SLC36A4, SLC38A1, SLC38A4, SLC39A10, SLC39A7, SLC41A1, SLC43A1, SLC4A4, SLC4A7, SLC60A1-AS1, SLC66A1, SLITRK6, SMAP1, SMIM13, SMIM14, SMPD2, SNAPC1, SNX25, SOCS2, SORD, SOX9, SPATA13, SPCS2, SPCS3, SPDEF, SPDYA, SPECC1L, SPIDR, SPOCK1, SRPRA, SSR1, SSR2, SSR3, SSX2IP, ST6GAL1, ST6GALNAC1, STARD13, STEAP4, STK17B, SURF4, SWT1, SYNJ1, SYVN1, TAF5L, TAFA4, TAOK3, TBC1D1, TBC1D30, TBC1D4, TBC1D8, FYRD1, TBX15, TCAF1, TCEAL3, TCF4, TENM1 (PMID 29581250)
- TES, TEX2, TFPI, TGFB2, THBS1, THRAP3, THUMPD1, THYN1, TIPARP, TM4SF1, TM4SF18, TMC6, TMCC3, TMED5, TMED9, TMEM100, TMEM164, TMEM214, TMEM268, TMEM39A, TMEM79, TMEM87A, TMEM87B, TMPRSS11E, TMTC2, TNFAIP3, TNFAIP8, TNFRSF10B, TNFRSF19, TP53TG1, TPBG, TPD52, TPM1, TRAM1, TRGC1, TRIB2, TRIM13, TRIM36, TRIM48, TRIM5, TRIM52, TRIO, TRPM4, TRPM8, TSC22D1, TSKU, TTN, TUBA3D, TXNDC16, UAP1, UBE2G1, UBE2J1, UCK2, UGDH, USO1, VCL, VLDLR, WFS1, WIPI1, WWC1, WWTR1, ZBED3-AS1, ZBTB10, ZBTB16, ZBTB24, ZC3HAV1, ZCCHC2, TUT7, ZDHHC20, ZDHHC9, ZFHX3, ZMIZ1, ZNF18, ZNF385B, ZNF518B, ZNF638, ZNF652, ZNF697, ZNF706, ZSWIM8 (PMID 29581250)
- ACYP2, CHPF, EIF1AY, EMP2, FAM193A, FRAT1, LRRC28, MAPK6, ME1, MEF2A, NUDT11, PHOSPHO2, PIGF, PTS, SELENBP1, SPA17, TRAP1, UFM1, ZBTB26 (PMID 16631469)
- ADCYAP1R1, CD83, DNAAF9, HOXD11, INTS4, KLK7, MYBL2, TRIOBP, XIST (PMID 17254854)
- BMPR1B, FKBP5, LAMC1, MEF2C, SMS, VEGFD (PMID 18007998)
- MIR1290, MIR200B, MIR494, MIR638, MIR98 (PMID 25846647)
- ABL1, CDT1, ELK1, KLF6 (PMID 38122923)
- ID1, ID2, ID3, ID4 (PMID 16541417)
- MIR200A, MIR21, MIR22, VMP1 (PMID 23052036)
- SNAI1, SNAI2, SREBF1, SREBF2 (PMID 16541421)
- IL7, KITLG, TPO (PMID 15953861)
- KLK2, SLC45A3, TMPRSS2 (PMID 20601956)
- ABCC3, ABCC4 (PMID 17003774)
- B2M, SELENOP (PMID 27720946)
- ETV1, TFF1 (PMID 28757136)
- FOLH1, PMEPA1 (PMID 12711008)
- HSD17B3, HSD3B2 (PMID 29556062)
- IGF1, IGFBP2 (PMID 16368782)
- MSMB, SRD5A3 (PMID 25454221)
- NKX3-1, STK39 (PMID 17131305)
- ADAMTS1 (PMID 17018655)
- ALDH1A3 (PMID 17526768)
- AR (PMID 15033008)
- CAMKK2 (PMID 22654108)
- DKK1 (PMID 20701628)
- E2F1 (PMID 15647840)
- ERG (PMID 24759320)
- FGF2 (PMID 20421132)
- FIS1 (PMID 39332622)
- FOS (PMID 15466214)
- GAS6 (PMID 20048160)
- GDF15 (PMID 16523695)
- GREB1 (PMID 16496412)
- IGF1R (PMID 18491370)
- IGFBP3 (PMID 16825320)
- KLK3 (PMID 12391264)
- LCP1 (PMID 27473015)
- MYC (PMID 20945400)
- PCA3 (PMID 35691152)
- PIP (PMID 10402478)
- PSA (PMID 17384772)
- RACK1 (PMID 27239218)
- SCGB2A1 (PMID 16020486)
- SMAD3 (PMID 16597033)
- SRD5A1 (PMID 25324206)
- TMEFF2 (PMID 23405127)
- UGT2B15 (PMID 16690804)

The compound results in decreased expression of mRNA:
- MIR100, MIR107, MIR1246, MIR125B2, MIR1260A, MIR148A, MIR15A, MIR15B, MIR17, MIR183, MIR195, MIR200C, MIR203A, MIR221, MIR23A, MIR23B, MIR25, MIR26B, MIR30B, MIR374B, MIR425, MIR93, MIR99A, MIRLET7B, MIRLET7C, MIRLET7D, MIRLET7E, MIRLET7I (PMID 25846647)
- ACACA, DGAT2, FABP4, LEP, PPARG (PMID 18801408)
- CDK5RAP2, DHRS12, ENC1, ESR2, PPBPP2 (PMID 18007998)
- AGPS, ATP1B3, FBXL16, FBXO28 (PMID 16631469)
- CHRM1, KIAA1217, TMEM270 (PMID 17624924)
- KLK3, NKX3-1, TMPRSS2 (PMID 12711008)
- CXCL12, IL6 (PMID 15953861)
- ABCC1 (PMID 17003774)
- ACP3 (PMID 12391264)
- AQP9 (PMID 20378617)
- AR (PMID 10402478)
- CDKN1B (PMID 26804032)
- CLU (PMID 21291947)
- CYP7B1 (PMID 16630558)
- DEPTOR (PMID 26558456)
- IGFBP3 (PMID 16368782)
- MMP7 (PMID 8798622)
- MT2A (PMID 20945400)
- MYC (PMID 24759320)
- RORA (PMID 21359227)
- SF1 (PMID 29556062)
- SMAD4 (PMID 16597033)
- TMSB4X (PMID 17916567)

The compound results in increased expression of protein:
- BAX, FIS1, MFF (PMID 39332622)
- CCNA2, CDK2, E2F1 (PMID 15647840)
- ATF4, TMEFF2 (PMID 23405127)
- MYOD1, MYOG (PMID 17440010)
- ABCC4 (PMID 17003774)
- ADAMTS1 (PMID 17018655)
- AR (PMID 15026081)
- ATF3 (PMID 16516039)
- CCND1 (PMID 26804032)
- DKK1 (PMID 20701628)
- ERG (PMID 24759320)
- FGF2 (PMID 20421132)
- IGF1R (PMID 18491370)
- KITLG (PMID 15953861)
- KLK3 (PMID 11580929)
- MAK (PMID 16951154)
- PIP (PMID 10402478)
- RACK1 (PMID 27239218)

The compound results in decreased expression of protein:
- CEBPA, FABP4, PPARG (PMID 18801408)
- CCND1, CDKN1A (PMID 15322241)
- AQP9 (PMID 20378617)
- BAX (PMID 26804032)
- BCL2 (PMID 39332622)
- CBS (PMID 17854288)
- CXCL12 (PMID 15953861)
- DEPTOR (PMID 26558456)
- ESR2 (PMID 18007998)
- MYC (PMID 24759320)
- PTHLH (PMID 17676588)
- TNFRSF11B (PMID 17189957)

The compound results in increased activity of protein:
- ALDH1A3 (PMID 17526768)
- AR (PMID 10188193)
- CKB (PMID 16621514)
- ESR2 (PMID 15171712)
- NR1I3 (PMID 28927721)
- SRC (PMID 15466214)

The compound affects the expression of mRNA:
- AGR2, DHCR24, NTS (PMID 17094431)
- ABCC5 (PMID 17003774)
- CYP27B1 (PMID 17659868)

The compound binds to protein:
- AHR (PMID 20436506)
- AR (PMID 10875257)
- ESR1 (PMID 11162928)
- NR3C2 (PMID 17105867)
- SHBG (PMID 25349334)

The compound results in increased phosphorylation of protein:
- EIF2A (PMID 23405127)
- ESR1 (PMID 25969534)
- RB1 (PMID 15647840)
- SRC (PMID 34713388)

The compound affects the localization of protein:
- AR (PMID 17606915)
- BRD4 (PMID 24759320)

The compound binds to protein mutant form:
- AR (PMID 11956172)
- KLK3 (PMID 15950459)

The compound results in increased localization of protein:
- AR (PMID 15466214)
- ESR2 (PMID 15171712)

The compound results in increased secretion of protein:
- IGF1 (PMID 16368782)
- KLK3 (PMID 20363314)

The compound affects the expression of protein:
- AR (PMID 21036700)

The compound analog results in increased activity of protein:
- AR (PMID 21111724)

The compound results in increased activity of protein modified form:
- AR (PMID 21729750)

The compound results in increased activity of protein mutant form:
- AR (PMID 12391264)

The compound results in decreased activity of protein:
- CYP7B1 (PMID 16630558)

The compound affects the phosphorylation of protein:
- DNM1L (PMID 39332622)

The compound results in increased expression of protein alternative form:
- ESR1 (PMID 25969534)

The compound results in decreased secretion of protein:
- IGFBP3 (PMID 16368782)

The compound results in decreased phosphorylation of protein:
- RB1 (PMID 15322241)

Interactions in context:
- AR protein affects the reaction [the compound results in increased expression of ADAM9 protein] (PMID 17342749)
- bicalutamide inhibits the reaction [the compound results in increased expression of ADAM9 protein] (PMID 17342749)
- Estradiol inhibits the reaction [the compound results in increased expression of ADAMTS1 mRNA] (PMID 17018655)
- Estradiol inhibits the reaction [the compound results in increased expression of ADAMTS1 protein] (PMID 17018655)
- hydroxyflutamide inhibits the reaction [the compound results in increased expression of ADAMTS1 mRNA] (PMID 17018655)
- hydroxyflutamide inhibits the reaction [the compound results in increased expression of ADAMTS1 protein] (PMID 17018655)
- [Progesterone co-treated with the compound] results in increased expression of ADAMTS1 mRNA (PMID 17018655)
- [Progesterone co-treated with the compound] results in increased expression of ADAMTS1 protein (PMID 17018655)
- AHR protein inhibits the reaction [[FHL2 protein co-treated with Tetrachlorodibenzodioxin] inhibits the reaction [the compound results in increased activity of AR protein]] (PMID 19815066)
- AHR protein promotes the reaction [the compound results in increased activity of AR protein] (PMID 19815066)
- the compound inhibits the reaction [6-methyl-1,3,8-trichlorodibenzofuran results in increased activity of AHR protein] (PMID 15026081)
- FHL2 protein inhibits the reaction [AHR protein promotes the reaction [the compound results in increased activity of AR protein]] (PMID 19815066)
- AKR1C1 protein results in increased metabolism of the compound (PMID 14672942)
- Flufenamic Acid inhibits the reaction [AKR1C1 protein results in increased metabolism of the compound] (PMID 14672942)
- AKR1C2 protein results in increased metabolism of and results in decreased activity of the compound (PMID 17170221)
- AKR1C2 protein results in increased metabolism of the compound (PMID 14672942, 22245609)
- AKR1C2 protein results in increased reduction of the compound (PMID 11158055)
- Flufenamic Acid inhibits the reaction [AKR1C2 protein results in increased metabolism of the compound] (PMID 14672942)
- [AKR1C3 protein results in increased metabolism of Androstenedione] which results in increased chemical synthesis of the compound (PMID 19010312)
- AKR1C3 protein results in increased metabolism of the compound (PMID 14672942)
- Flufenamic Acid inhibits the reaction [AKR1C3 protein results in increased metabolism of the compound] (PMID 14672942)
- AKR1C4 protein results in increased metabolism of the compound (PMID 14672942)
- AKR1C4 protein results in increased reduction of the compound (PMID 11158055, 8543560)
- Flufenamic Acid inhibits the reaction [AKR1C4 protein results in increased metabolism of the compound] (PMID 14672942)
- AR protein promotes the reaction [the compound results in increased expression of ALDH1A3 mRNA] (PMID 17526768)
- bicalutamide inhibits the reaction [the compound results in increased expression of ALDH1A3 mRNA] (PMID 17526768)
- APOE gene polymorphism affects the reaction [the compound affects the phosphorylation of MAPK10 protein] (PMID 17395708)
- APOE gene polymorphism affects the reaction [the compound affects the phosphorylation of MAPK9 protein] (PMID 17395708)
- APOE gene polymorphism affects the susceptibility to the compound (PMID 17395708)
- 2-(4-morpholinyl)-8-phenyl-4H-1-benzopyran-4-one inhibits the reaction [the compound results in decreased expression of AQP9 mRNA] (PMID 20378617)
- 17-(5'-isoxazolyl)androsta-4,16-dien-3-one inhibits the reaction [the compound results in increased activity of AR protein] (PMID 11118046)
- 20-hydroximino-4,16-pregnadien-3-one inhibits the reaction [the compound results in increased activity of AR protein] (PMID 11118046)
- 2,2-(2-chlorophenyl-4'-chlorophenyl)-1,1-dichloroethene inhibits the reaction [the compound binds to AR protein] (PMID 14579009)
- 2,2',3,3',4,4',5-heptachlorobiphenyl inhibits the reaction [the compound results in increased activity of AR protein] (PMID 21357386, 26022396)
- 2,2',3',4,4',5-hexachlorobiphenyl inhibits the reaction [the compound results in increased activity of AR protein] (PMID 21357386)
- 2,2',3,5',6-pentachlorobiphenyl inhibits the reaction [the compound results in increased activity of AR protein] (PMID 21357386)
- 2,2',4,4',5-brominated diphenyl ether inhibits the reaction [the compound results in increased activity of AR protein] (PMID 19672399)
- 2,2',4,4'-tetrabromodiphenyl ether inhibits the reaction [the compound results in increased activity of AR protein] (PMID 16005038, 19672399)
- 2,2',4,6,6'-pentachlorobiphenyl inhibits the reaction [the compound results in increased activity of AR protein] (PMID 21357386)
- 2,2-bis(4-hydroxyphenyl)-1,1,1-trichloroethane inhibits the reaction [the compound binds to and results in increased activity of AR protein] (PMID 11861976, 15483189, 15840436)
- 2,2-bis(4-hydroxyphenyl)-1,1,1-trichloroethane inhibits the reaction [the compound results in increased activity of AR protein] (PMID 15026081)
- 2,3,4,2',3',4'-hexachlorobiphenyl inhibits the reaction [the compound results in increased activity of AR protein] (PMID 21357386, 28803809)
- 2,3',4,4',5-pentachlorobiphenyl inhibits the reaction [the compound results in increased activity of AR protein] (PMID 21357386, 26022396)
- 2-(((3,5-dichlorophenyl)carbamoyl)oxy)-2-methyl-3-butenoic acid inhibits the reaction [the compound results in increased activity of AR protein] (PMID 11861974)
- 2,3,6,2',3',6'-hexachlorobiphenyl inhibits the reaction [the compound results in increased activity of AR protein] (PMID 21357386)
- 2,3-dibromopropyl-2,4,6-tribromophenyl ether analog inhibits the reaction [the compound results in increased expression of AR protein] (PMID 25454221)
- 2,3-dibromopropyl-2,4,6-tribromophenyl ether inhibits the reaction [the compound results in increased activity of AR protein] (PMID 29556062)
- 2,3-dibromopropyl-2,4,6-tribromophenyl ether inhibits the reaction [the compound results in increased expression of AR protein] (PMID 25454221)
- 2,4,4'-trichlorobiphenyl inhibits the reaction [the compound results in increased activity of AR protein] (PMID 21357386)
- 2,4,5,2',4',5'-hexachlorobiphenyl affects the reaction [the compound results in increased activity of AR protein modified form] (PMID 21729750)
- [2,4,5,2',4',5'-hexachlorobiphenyl co-treated with Dichlorodiphenyl Dichloroethylene] inhibits the reaction [the compound results in increased activity of AR protein modified form] (PMID 21729750)
- 2,4,5,2',4',5'-hexachlorobiphenyl inhibits the reaction [the compound results in increased activity of AR protein] (PMID 21357386)
- 2,4,5,2',5'-pentachlorobiphenyl inhibits the reaction [the compound results in increased activity of AR protein] (PMID 21357386)
- 2,4,6-trichlorophenyl-4'-aminophenyl ether inhibits the reaction [the compound binds to and results in increased activity of AR protein] (PMID 12676605)
- 2,4,6-trichlorophenyl 4-nitrophenyl ether inhibits the reaction [the compound binds to and results in increased activity of AR protein] (PMID 12676605)
- 2,4-dichlorophenol promotes the reaction [the compound results in increased localization of and results in increased activity of AR protein] (PMID 16107550)
- 2,4-Dichlorophenoxyacetic Acid promotes the reaction [the compound results in increased localization of and results in increased activity of AR protein] (PMID 16107550)
- 2,5,2',5'-tetrachlorobiphenyl inhibits the reaction [the compound results in increased activity of AR protein] (PMID 21357386)
- 2-phenylphenol inhibits the reaction [the compound results in increased expression of AR mRNA] (PMID 21310686)
- 3,4,5,3',4'-pentachlorobiphenyl inhibits the reaction [the compound results in increased activity of AR protein] (PMID 21357386, 26022396)
- 3',5'-dichloro-2-hydroxy-2-methylbut-3-enanilide inhibits the reaction [the compound binds to and results in increased activity of AR protein] (PMID 12377982)
- 3',5'-dichloro-2-hydroxy-2-methylbut-3-enanilide inhibits the reaction [the compound results in increased activity of AR protein] (PMID 11861974)
- 3-hydroxybisphenol A inhibits the reaction [the compound binds to and results in increased activity of AR protein] (PMID 27561732)
- 4,16-androstadien-3-one analog inhibits the reaction [the compound results in increased activity of AR protein] (PMID 11118046)
- 4,4'-bisphenol F inhibits the reaction [the compound binds to and results in increased activity of AR protein] (PMID 27561732)
- 4,4'-bisphenol F inhibits the reaction [the compound results in increased activity of AR protein] (PMID 30582956)
- 4,4'-bisphenol F inhibits the reaction [the compound results in increased expression of AR mRNA] (PMID 18973785)
- 4,4'-dichlorobenzophenone inhibits the reaction [the compound results in increased expression of AR mRNA] (PMID 21291947)
- 4-androstene-3,17-diol inhibits the reaction [[the compound binds to and results in increased activity of AR protein] which results in increased expression of KLK3 protein] (PMID 15336702)
- 4-benzylphenol inhibits the reaction [the compound binds to and results in increased activity of AR protein] (PMID 27561732)
- 4-cumylphenol inhibits the reaction [the compound binds to and results in increased activity of AR protein] (PMID 27561732)
- 4-isopropylphenol inhibits the reaction [the compound binds to and results in increased activity of AR protein] (PMID 27561732)
- 4-nonylphenol inhibits the reaction [the compound results in increased activity of AR protein] (PMID 16169144)
- 4-octylphenol inhibits the reaction [the compound results in increased activity of AR protein] (PMID 16169144)
- 6-(3-(4-cyano-3-trifluoromethylphenyl)-5,5-dimethyl-4-oxo-2-thioxoimidazolidin-1-yl)pyridine-2-sulfonic acid amide inhibits the reaction [the compound results in increased activity of AR protein] (PMID 21308717)
- 6-(3,4-dihydro-1H-isoquinolin-2-yl)-N-(6-methylpyridin-2-yl)nicotinamide analog inhibits the reaction [the compound affects the localization of AR protein] (PMID 27720946)
- 6-(3,4-dihydro-1H-isoquinolin-2-yl)-N-(6-methylpyridin-2-yl)nicotinamide analog inhibits the reaction [the compound binds to AR protein] (PMID 27720946)
- 6-(3,4-dihydro-1H-isoquinolin-2-yl)-N-(6-methylpyridin-2-yl)nicotinamide analog inhibits the reaction [the compound results in increased expression of AR mRNA] (PMID 27720946)
- 6-methyl-1,3,8-trichlorodibenzofuran inhibits the reaction [the compound results in increased activity of AR protein] (PMID 15026081)
- 6-methyl-1,3,8-trichlorodibenzofuran inhibits the reaction [the compound results in increased expression of AR protein] (PMID 15026081)
- Aldrin inhibits the reaction [the compound results in increased activity of AR protein] (PMID 26022396)
- Aldrin inhibits the reaction [the compound results in increased expression of AR mRNA] (PMID 21295777)
- allyl 2,4,6-tribromophenyl ether inhibits the reaction [the compound results in increased expression of AR protein] (PMID 25454221)
- alpha-hexachlorocyclohexane inhibits the reaction [the compound binds to and results in increased activity of AR protein] (PMID 10696776)
- alpha-hexachlorocyclohexane inhibits the reaction [the compound results in increased activity of AR protein] (PMID 21962538, 26022396)
- alpha-naphthoflavone inhibits the reaction [Particulate Matter analog inhibits the reaction [the compound results in increased activity of AR protein]] (PMID 12970580)
- alpha-naphthoflavone inhibits the reaction [Vehicle Emissions analog inhibits the reaction [the compound results in increased activity of AR protein]] (PMID 12970580)
- alpha-terthienyl inhibits the reaction [the compound results in increased localization of AR protein] (PMID 35691152)
- androsta-5,16-dien-3 beta-ol analog inhibits the reaction [the compound results in increased activity of AR protein] (PMID 11118046)
- Androstenedione inhibits the reaction [[the compound binds to and results in increased activity of AR protein] which results in increased expression of KLK3 protein] (PMID 15336702)
- AR mutant form inhibits the reaction [the compound results in increased expression of GAS6 mRNA] (PMID 20048160)
- [aroclor 1260 co-treated with Chlorodiphenyl (54% Chlorine) co-treated with 2,4,4'-trichlorobiphenyl co-treated with 2,4,2',4'-tetrachlorobiphenyl co-treated with 3,4,5,3',4'-pentachlorobiphenyl co-treated with 3,4,3',4'-tetrachlorobiphenyl] inhibits the reaction [the compound results in increased expression of AR mRNA] (PMID 21295777)
- AR protein affects the reaction [the compound inhibits the reaction [BCG Vaccine results in increased expression of IL6 mRNA]] (PMID 14532843)
- AR protein affects the reaction [the compound results in increased expression of KLK3 mRNA] (PMID 27473015)
- AR protein affects the reaction [the compound results in increased expression of LCP1 mRNA] (PMID 27473015)
- AR protein affects the reaction [the compound results in increased expression of MSMB mRNA] (PMID 27473015)
- AR protein affects the reaction [the compound results in increased expression of TMEFF2 protein] (PMID 23405127)
- AR protein affects the reaction [the compound results in increased phosphorylation of EIF2A protein] (PMID 23405127)
- AR protein affects the reaction [vinclozolin inhibits the reaction [the compound results in increased expression of SRD5A1 mRNA]] (PMID 25324206)
- AR protein affects the susceptibility to the compound (PMID 23405127)
- AR protein alternative form promotes the reaction [the compound results in increased expression of KLK3 mRNA] (PMID 28500234)
- AR protein mutant form affects the reaction [the compound results in decreased expression of ESR2 protein] (PMID 18007998)
- AR protein mutant form results in increased susceptibility to the compound (PMID 27473015)
- [AR protein mutant form results in increased susceptibility to the compound] which affects the localization of AR protein mutant form (PMID 27473015)

Compound: Dihydrotestosterone (MeSH D013196)
